Organism: Oryctolagus cuniculus (Rabbit)

Member: Sterol 26-hydroxylase, mitochondrial, gene CYP27A1, UniProt P17177, EC 1.14.15.15
  5beta-cholestane-3alpha,7alpha,12alpha-triol + 6 reduced [adrenodoxin] + 3 O2 + 5 H(+) => (25R)-3alpha,7alpha,12alpha-trihydroxy-5beta-cholestan-26-oate + 6 oxidized [adrenodoxin] + 4 H2O [RHEA:34631] PMID:2722778
  cholestanol + 2 reduced [adrenodoxin] + O2 + 2 H(+) => (25R)-26-hydroxycholestanol + 2 oxidized [adrenodoxin] + H2O [RHEA:53812]
  (25R)-3beta-hydroxycholest-5-en-7-one-26-al + 2 reduced [adrenodoxin] + O2 + H(+) => (25R)-3beta-hydroxycholest-5-en-7-one-26-oate + 2 oxidized [adrenodoxin] + H2O [RHEA:47380]
  (25R)-3beta,26-dihydroxycholest-5-en-7-one + 2 reduced [adrenodoxin] + O2 + 2 H(+) => (25R)-3beta-hydroxycholest-5-en-7-one-26-al + 2 oxidized [adrenodoxin] + 2 H2O [RHEA:47376]
  7-oxocholesterol + 2 reduced [adrenodoxin] + O2 + 2 H(+) => (25R)-3beta,26-dihydroxycholest-5-en-7-one + 2 oxidized [adrenodoxin] + H2O [RHEA:47344]
  calciol + 2 reduced [adrenodoxin] + O2 + 2 H(+) => calcidiol + 2 oxidized [adrenodoxin] + H2O [RHEA:46588]
  (25R)-5beta-cholestane-3alpha,7alpha,12alpha,26-tetrol + 2 reduced [adrenodoxin] + O2 + 2 H(+) => (25R)-3alpha,7alpha,12alpha-trihydroxy-5beta-cholestan-26-al + 2 oxidized [adrenodoxin] + 2 H2O [RHEA:40231] PMID:2722778
  2 reduced [adrenodoxin] + cholesterol + O2 + 2 H(+) => (25R)-cholest-5-ene-3beta,26-diol + 2 oxidized [adrenodoxin] + H2O [RHEA:46400]
  (25R)-3beta,4beta-dihydroxycholest-5-en-26-al + 2 reduced [adrenodoxin] + O2 + H(+) => (25R)-3beta,4beta-dihydroxycholest-5-en-26-oate + 2 oxidized [adrenodoxin] + H2O [RHEA:46436]
  (25R)-4beta,26-dihydroxycholesterol + 2 reduced [adrenodoxin] + O2 + 2 H(+) => (25R)-3beta,4beta-dihydroxycholest-5-en-26-al + 2 oxidized [adrenodoxin] + 2 H2O [RHEA:46432]
  4beta-hydroxycholesterol + 2 reduced [adrenodoxin] + O2 + 2 H(+) => (25R)-4beta,26-dihydroxycholesterol + 2 oxidized [adrenodoxin] + H2O [RHEA:46428]
  (25R)-3beta-hydroxy-5-cholesten-26-al + 2 reduced [adrenodoxin] + O2 + H(+) => (25R)-3beta-hydroxy-5-cholestenoate + 2 oxidized [adrenodoxin] + H2O [RHEA:45236]
  (25R)-cholest-5-ene-3beta,26-diol + 2 reduced [adrenodoxin] + O2 + 2 H(+) => (25R)-3beta-hydroxy-5-cholesten-26-al + 2 oxidized [adrenodoxin] + 2 H2O [RHEA:46092]
  (25R)-3alpha,7alpha,12alpha-trihydroxy-5beta-cholestan-26-al + 2 reduced [adrenodoxin] + O2 + H(+) => (25R)-3alpha,7alpha,12alpha-trihydroxy-5beta-cholestan-26-oate + 2 oxidized [adrenodoxin] + H2O [RHEA:34627] PMID:2722778
  5beta-cholestane-3alpha,7alpha,12alpha-triol + 2 reduced [adrenodoxin] + O2 + 2 H(+) => (25R)-5beta-cholestane-3alpha,7alpha,12alpha,26-tetrol + 2 oxidized [adrenodoxin] + H2O [RHEA:14373]
  Cofactors: heme
  Location: Mitochondrion inner membrane; Peripheral membrane protein
  Evidence for the pathway: by similarity

Pathway: cholecalciferol biosynthesis (hormone biosynthesis) in Oryctolagus cuniculus (Rabbit).
